An enzyme

[Reaction]
1-aminocyclopropane-1-carboxylate + ascorbate + O2 = ethene + cyanide + dehydroascorbate + CO2 + 2 H2O

[Reactions in KEGG]
1-Aminocyclopropane-1-carboxylate + Ascorbate + Oxygen <=> Ethylene + Cyanide ion + Dehydroascorbate + CO2 + 2 H2O (R07214)

[Substrates]
1-aminocyclopropane-1-carboxylate; ascorbate; O2

[Products]
ethene; cyanide; dehydroascorbate; CO2; H2O

[Pathways]
Cysteine and methionine metabolism (map00270)
Metabolic pathways (map01100)
Biosynthesis of secondary metabolites (map01110)

Name of this enzyme: aminocyclopropanecarboxylate oxidase
EC 1.14.17.4
Class: Oxidoreductases > Acting on paired donors, with incorporation or reduction of molecular oxygen > With reduced ascorbate as one donor, and incorporation of one atom of oxygen into the other donor
Systematic name: 1-aminocyclopropane-1-carboxylate oxygenase (ethene-forming)
Also called: ACC oxidase; ethylene-forming enzyme; 1-aminocyclopropane-1-carboxylate oxygenase (ethylene-forming)

[Comment]
A nonheme iron enzyme. Requires CO2 for activity. In the enzyme from plants, the ethene has signalling functions such as stimulation of fruit-ripening.

[Orthologs]
aminocyclopropanecarboxylate oxidase (K05933): Arabidopsis EFE, AT1G12010, ACO2, AT1G77330, ACO1

[History]
EC 1.14.17.4 created 2003

[References]
Zhang Z et al. Expression, purification and characterization of 1-aminocyclopropane-1-carboxylate oxidase from tomato in Escherichia coli. Biochem J 307 ( Pt 1):77-85 (1995) PMID:7717997
Zhang Z et al. Metal-catalyzed oxidation and mutagenesis studies on the iron(II) binding site of 1-aminocyclopropane-1-carboxylate oxidase. Biochemistry 36:15999-6007 (1997) PMID:9398335
Pirrung MC. Ethylene biosynthesis from 1-aminocyclopropanecarboxylic acid. Acc Chem Res 32:711-718 (1999)
Charng YY et al. The catalytic mechanism of 1-aminocyclopropane-1-carboxylic acid oxidase. Arch Biochem Biophys 385:179-85 (2001) PMID:11361015
Thrower JS et al. Steady-state kinetics of substrate binding and iron release in tomato ACC oxidase. Biochemistry 40:9717-24 (2001) PMID:11583172
